Reaction catalysed:
- L-seryl-[protein] = D-seryl-[protein]
Rhea reactions: L-seryl-[protein] = D-seryl-[protein] (RHEA:10660)

Swiss-Prot proteins (1 in 1 organisms):
- Agelenopsis aperta (North American funnel-web spider) (Agelenopsis gertschi): Q9TXD8

This is EC 5.1.1.16, protein-serine epimerase.
Other names: protein-serine racemase
Class: Isomerases (EC 5.-.-.-) > Racemases and epimerases (EC 5.1.-.-) > Acting on amino acids and derivatives (EC 5.1.1.-)
Comments:
- The enzyme specifically interconverts the configuration of Ser-46 of the peptide omega-agatoxin-KT, found in the venom of the funnel web spider, Agelenopsis aperta, but not that of the other serine residue, Ser-28.
